Schematic model of AREG in the Warburg effect and tumorigenesis
Warburg effect regulated by amphiregulin in the development of colorectal cancer. Sung Ouk Nam, et al. Cancer Med. 2015 Apr;4(4):575-587. PMC4402072, F5

Schematic model of AREG in the Warburg effect and tumorigenesis. The influx of glucose is mainly mediated by GLUT1, a transporter molecule. The expression of GLUT1 was shown to be partly controlled by the AREG-EGFR pathway. The MLX transcription factor, which possibly forms a complex with MondoA, directly binds to the promoter region of AREG via ChoRE, resulting in enhanced AREG expression. AREG may transactivate EGFR and subsequently activate HIF-1, resulting in the induction of many genes associated with the Warburg effect. The MLX-MondoA complex likely promotes the expression of many genes associated with the Warburg effect, independent of HIF-1. The Warburg effect regulated by AREG may be involved in CRC tumorigenesis. AREG, amphiregulin; GLUT1, glucose transporter member 1; HIF, hypoxia-inducible factor; ChoRE, carbohydrate response element; CRC, colorectal cancer; EGFR, epidermal growth factor receptor; MLX, Max-like protein X.

Text mining of the figure suggests these Homo sapiens genes: AREG, EGFR, MLX
